Organism: Cronobacter sakazakii (strain ATCC BAA-894) (Enterobacter sakazakii)

Member: Glycerol-3-phosphate dehydrogenase [NAD(P)+], gene gpsA (ESA_04119), UniProt A7MQ75, EC 1.1.1.94
  dihydroxyacetone phosphate + NADH + H(+) => sn-glycerol 3-phosphate + NAD(+) [RHEA:11092]
  dihydroxyacetone phosphate + NADPH + H(+) => sn-glycerol 3-phosphate + NADP(+) [RHEA:11096]
  Location: Cytoplasm
  Evidence for the pathway: by sequence model

Pathway: glycerophospholipid metabolism (membrane lipid metabolism) in Cronobacter sakazakii (strain ATCC BAA-894) (Enterobacter sakazakii).
